A KEGG ortholog group

Functional classification:
- KEGG Orthology (KO) > Brite Hierarchies > Protein families: genetic information processing > Ubiquitin system
- Ubiquitin system > Ubiquitin ligases (E3) > Multi subunit Ring-finger type E3 > Multi subunit type E3 associated proteins

Name of this ortholog: COMM domain containing 3
KEGG ortholog K22559
Symbol: COMMD3, BUP

Genes in model organisms:
- Homo sapiens (human): COMMD3
- Mus musculus (house mouse): Commd3
- Drosophila melanogaster (fruit fly): CG12106
- Rattus norvegicus (rat): Commd3
- Danio rerio (zebrafish): commd3

References:
- Burstein E et al. COMMD proteins, a novel family of structural and functional homologs of MURR1. J Biol Chem 280:22222-32 (2005) doi:10.1074/jbc.M501928200
